Organism: Arabidopsis thaliana
Cofactors: Topaquinone, Copper, Manganese
EC: 1.4.3.21
Copies in the complex: 2

Reactions catalysed
Dopamine + Water + Oxygen => 3,4-Dihydroxyphenylacetaldehyde + Ammonia + Hydrogen peroxide
N-Methylputrescine + Oxygen + Hydrogen Ion => 1-Methylpyrrolinium + Hydrogen peroxide + Ammonia
Cadaverine + Water + Oxygen => 5-Aminopentanal + Ammonia + Hydrogen peroxide

Function
Oxidizes preferentially the aliphatic diamine putrescine with production of the corresponding aldehyde, ammonia and hydrogen peroxide. May be involved in the regulation of developmental programmed cell death (PCD) in both vascular tissue and the root cap (PubMed:9681017). Required for jasmonic acid-(MeJA) mediated early protoxylem differentiation associated with putrescine levels reduction and H(2)O(2) accumulation in roots (PubMed:25883242).

Enzyme or complex: Primary amine oxidase (Primary amine oxidase 1, AO1, UniProt O23349)